Organism: Streptococcus agalactiae serotype Ia (strain ATCC 27591 / A909 / CDC SS700)

Member: Probable tRNA sulfurtransferase, gene thiI (SAK_1405), UniProt Q3K0E0, EC 2.8.1.4
  [ThiI sulfur-carrier protein]-S-sulfanyl-L-cysteine + a uridine in tRNA + 2 reduced [2Fe-2S]-[ferredoxin] + ATP + H(+) = [ThiI sulfur-carrier protein]-L-cysteine + a 4-thiouridine in tRNA + 2 oxidized [2Fe-2S]-[ferredoxin] + AMP + diphosphate [RHEA:24176]
  [ThiS sulfur-carrier protein]-C-terminal Gly-Gly-AMP + S-sulfanyl-L-cysteinyl-[cysteine desulfurase] + AH2 = [ThiS sulfur-carrier protein]-C-terminal-Gly-aminoethanethioate + L-cysteinyl-[cysteine desulfurase] + A + AMP + 2 H(+) [RHEA:43340]
  Location: Cytoplasm
  Evidence for the pathway: by sequence model

Sub-pathway: 4-methyl-5-(2-phosphoethyl)-thiazole from 5-(2-hydroxyethyl)-4-methylthiazole
Step 1 of 1: Hydroxyethylthiazole kinase, gene thiM (SAK_0964), UniProt Q3K1L7, EC 2.7.1.50
  5-(2-hydroxyethyl)-4-methylthiazole + ATP = 4-methyl-5-(2-phosphooxyethyl)-thiazole + ADP + H(+) [RHEA:24212]
  Cofactors: Mg(2+)
  Function: Catalyzes the phosphorylation of the hydroxyl group of 4-methyl-5-beta-hydroxyethylthiazole (THZ).
  Evidence for the pathway: by sequence model

Sub-pathway: thiamine phosphate from 4-amino-2-methyl-5-diphosphomethylpyrimidine and 4-methyl-5-(2-phosphoethyl)-thiazole
Step 1 of 1: Thiamine-phosphate synthase, gene thiE (SAK_0965), UniProt Q3K1L6, EC 2.5.1.3
  2-[(2R,5Z)-2-carboxy-4-methylthiazol-5(2H)-ylidene]ethyl phosphate + 4-amino-2-methyl-5-(diphosphooxymethyl)pyrimidine + 2 H(+) = thiamine phosphate + CO2 + diphosphate [RHEA:47844]
  2-(2-carboxy-4-methylthiazol-5-yl)ethyl phosphate + 4-amino-2-methyl-5-(diphosphooxymethyl)pyrimidine + 2 H(+) = thiamine phosphate + CO2 + diphosphate [RHEA:47848]
  4-methyl-5-(2-phosphooxyethyl)-thiazole + 4-amino-2-methyl-5-(diphosphooxymethyl)pyrimidine + H(+) = thiamine phosphate + diphosphate [RHEA:22328]
  Cofactors: Mg(2+)
  Function: Condenses 4-methyl-5-(beta-hydroxyethyl)thiazole monophosphate (THZ-P) and 2-methyl-4-amino-5-hydroxymethyl pyrimidine pyrophosphate (HMP-PP) to form thiamine monophosphate (TMP).
  Evidence for the pathway: by sequence model

Pathway: thiamine diphosphate biosynthesis (cofactor biosynthesis) in Streptococcus agalactiae serotype Ia (strain ATCC 27591 / A909 / CDC SS700).
